CCL20: pathway-derived functional interactions
Reactome functional interaction network. Organism: Homo sapiens.

- CCL20 acts on [activation] GRK6.
- CCL20 is acted on by [expression control] CEBPB, FOSL2, NR3C1, RELA, SP1.
- CCL20 is functionally linked, without direction, to [same complex, shared input] C5AR1, CCR1, CCR10, CCR4, CCR6, CCR7, CCR8, CXCR2, CXCR4, CXCR6, GNA15, GNAI1, GNAI2, GNAI3, GNAT3, GNB1, GNB3, GNG10, GNG12, GNG2, GNG3, GNG4, GNG5, GNG7, GNG8.
- CCL20 is inhibited by (-) [inhibition] GPSM1, GPSM3.